MNXR187140: nitrate reductase (cytochrome c)

Reaction: nitrite [side 1] + 2 an oxidized c-type cytochrome [side 2] + H2O [side 1] = 2 H(+) [side 2] + 2 Cytochromes-C-Reduced [side 2] + nitrate [side 1]
Mass and charge balanced. Transport between compartments.
Compounds:
- nitrite (MNXM107; chebi:16301), NO2, charge -1, SMILES O=N[O-]
- an oxidized c-type cytochrome (MNXM230; metacycM:Cytochromes-C-Oxidized), C34H32FeN4O4S2*2, charge -1, SMILES [*]SC(C)C1=C(C)C2=CC3=C(C(C)S[*])C(C)=C4C=C5C(C)=C(CCC(=O)[O-])C6=[N+]5[Fe-]5(N7C(=CC1=[N+]25)C(C)=C(CCC(=O)[O-])C7=C6)N43
- H2O (WATER; mnx:WATER), H2O, charge 0, SMILES [H]O[H]
- H(+) (MNXM1; mnx:PROTON), H, charge 1, SMILES [H+]
- Cytochromes-C-Reduced (MNXM537; seedM:cpd26785), C34H32FeN4O4S2*2, charge -2, SMILES [*]SC(C)C1=C(C)C2=CC3=C(C(C)S[*])C(C)=C4C=C5C(C)=C(CCC(=O)[O-])C6=[N+]5[Fe-2]5(N2C1=CC1=C(C)C(CCC(=O)[O-])=C([CH+]6)N15)N43
- nitrate (MNXM732398; chebi:17632), NO3, charge -1, SMILES O=[N+]([O-])[O-]

The same reaction in each source database:
- ModelSEED rxn46891 (nitrate reductase (cytochrome c)): 3 H+ [inside] + Nitrate [inside] + 2 Cytochromes-C-Reduced [outside] = H2O [inside] + Nitrite [inside] + 2 Cytochromes-C-Oxidized [outside]
